Ubiquinone synthesis in Homo sapiens
Subsystem of Recon3D, a genome-scale metabolic model of Homo sapiens. It holds 18 reactions and 5 genes.

1. 3  4 hydroxyphenyl  lactate formation (34HPLFM), EC 1.1.1.237, 1.1.1.222
   3-(4-Hydroxyphenyl)pyruvate + H+ + NADH → 3 4 Hydroxyphenyl lactate + NAD+  (mitochondria)
   Rhea 23364, 23367; KEGG R03336; MetaNetX MNXR94842

2. 4 hydroxycinnamate formation (T4HCINNMFM), EC 4.2.1.-
   3 4 Hydroxyphenyl lactate → Trans 4 Hydroxycinnamate + H2O  (mitochondria)
   KEGG R08766; MetaNetX MNXR104661

3. P coumaroyl CoA formation (COUCOAFm), EC 6.2.1.12
   Trans 4 Hydroxycinnamate + ATP + CoA → AMP + P coumaroyl CoA + Diphosphate  (mitochondria)
   Rhea 19641, 19642; KEGG R01616; MetaNetX MNXR94998

4. 4 hydroxybenzoyl CoA formation (4HBZCOAFm)
   CoA + P coumaroyl CoA + H2O + NAD+ → 4 hydroxybenoyl CoA + Acetyl-CoA + H+ + NADH  (mitochondria)
   KEGG R08767; MetaNetX MNXR95010

5. 4 hydroxybenzoate formation (4HBZFm), EC 3.1.2.23
   4 hydroxybenoyl CoA + H2O → 4-Hydroxybenzoate + CoA + H+  (mitochondria)
   Rhea 11949, 11951; KEGG R01301; MetaNetX MNXR95011

6. Hydroxybenzoate Decaprenyltransferase (HBZOPT10m), EC 2.5.1.39
   4-Hydroxybenzoate + All trans Decaprenyl diphosphate → 3-Decaprenyl-4-hydroxybenzoate + Diphosphate  (mitochondria)
   Genes: COQ2
   MetaNetX MNXR100567

7. Hydroxylation of 3-Decaprenyl-4-hydroxybenzoate (NADH) (3DPHBH1)
   3-Decaprenyl-4-hydroxybenzoate + H+ + NADH + O2 → 3-Decaprenyl-4,5-dihdydroxybenzoate + H2O + NAD+  (mitochondria)
   MetaNetX MNXR94864

8. Dihydroxydecaprenylbenzoate methyltransferase (DHDPBMTm)
   3-Decaprenyl-4,5-dihdydroxybenzoate + S-Adenosyl-L-methionine → 3-Decaprenyl-4-hydroxy-5-methoxybenzoate + S-Adenosyl-L-homocysteine + H+  (mitochondria)
   Genes: COQ3
   MetaNetX MNXR97391

9. 3-Decaprenyl-4-hydroxy-5-methoxybenzoate  decarboxylation (DPHMBDCm), EC 4.1.1
   3-Decaprenyl-4-hydroxy-5-methoxybenzoate + H+ → 2-Decaprenyl-6-methoxyphenol + CO2  (mitochondria)
   MetaNetX MNXR97774

10. Ubiquinone biosynthesis monooxgenase COQ6 (COQ6m)
   2-Decaprenyl-6-methoxyphenol + O2 → 2-Decaprenyl-6-methoxy-1,4-benzoquinone + H2O  (mitochondria)
   Genes: COQ6 or COQ6
   MetaNetX MNXR96852

11. Ubiquinone biosynthesis methyltransferase COQ5 (COQ5m)
   2-Decaprenyl-6-methoxy-1,4-benzoquinone + S-Adenosyl-L-methionine → 2-Decaprenyl-3-methyl-6-methoxy-1,4-benzoquinone + S-Adenosyl-L-homocysteine + H+  (mitochondria)
   MetaNetX MNXR96851

12. Ubiquinone biosynthesis COQ7 (COQ7m)
   2-Decaprenyl-3-methyl-6-methoxy-1,4-benzoquinone + H+ + NADPH + O2 → 2-Decaprenyl-3-methyl-5-hydroxy-6-methoxy-1,4-benzoquinone + H2O + NADP+  (mitochondria)
   Genes: COQ7
   MetaNetX MNXR96853

13. Methyltransferase COQ3 (COQ3m)
   2-Decaprenyl-3-methyl-5-hydroxy-6-methoxy-1,4-benzoquinone + S-Adenosyl-L-methionine → S-Adenosyl-L-homocysteine + H+ + Ubiquinone-10  (mitochondria)
   Genes: COQ3
   MetaNetX MNXR96850

14. HMR 6907 (HMR_6907)
   2-Decaprenyl-6-methoxyphenol + 3 H+ + NADPH + O2 → 2-Methoxy-6-All Trans-Decaprenyl-2-Methoxy-1,4-Benzoquinol + H2O + NADP+  (mitochondria)
   Genes: COQ6

15. 2-Methoxy-6-Polyprenyl-1, 4-Benzoquinol Methylase (HMR_6908)
   2-Methoxy-6-All Trans-Decaprenyl-2-Methoxy-1,4-Benzoquinol + S-Adenosyl-L-methionine → 6-Methoxy-3-Methyl-2-All-Trans-Decaprenyl-1,4-Benzoquinol + S-Adenosyl-L-homocysteine + H+  (mitochondria)
   Genes: COQ5

16. HMR 6909 (HMR_6909)
   6-Methoxy-3-Methyl-2-All-Trans-Decaprenyl-1,4-Benzoquinol + H+ + NADPH + O2 → 3-Demethylubiquinol-10 + H2O + NADP+  (mitochondria)
   Genes: COQ7

17. 3-Demethylubiquinol 3-O-Methyltransferase (HMR_6910)
   3-Demethylubiquinol-10 + S-Adenosyl-L-methionine → S-Adenosyl-L-homocysteine + 3 H+ + Ubiquinol-10  (mitochondria)
   Genes: COQ3

18. Hydroxylation of 3-Decaprenyl-4-hydroxybenzoate (NADPH) (3DPHBH2)
   3-Decaprenyl-4-hydroxybenzoate + H+ + NADPH + O2 → 3-Decaprenyl-4,5-dihdydroxybenzoate + H2O + NADP+  (mitochondria)
   MetaNetX MNXR94865

Genes: COQ3, COQ6, COQ7, COQ2, COQ5